Relations of Homo sapiens PLPP2 in Recon X, through Pathway Commons
These relations were computed from reaction records, so a cited paper may support only one of the underlying steps.

PLPP2 catalyses a step that follows the step catalysed by AGPAT1; AGPAT2; AGPAT4; AGPAT5; FLAD1 [PMID 14977409, 16643857, 17049878, 17466261]; GPAT4; PLD2 [PMID 3135804, 9395408, 9582313, 11182251].
PLPP2 catalyses a step that precedes the step catalysed by CEPT1 [PMID 10191259]; CHPT1; DEGS1 [PMID 9188692, 14977409, 17466261]; DGAT1 [PMID 11481335]; DGAT2 [PMID 11481335]; ENPP1 [PMID 1315502, 14977409, 17466261]; LPL [PMID 1969408]; PRODH2 [PMID 10192398, 14977409, 17466261]; SELENOI [PMID 17132865].
PLPP2 controls consumption of phosphatidate(2-).
PLPP2 controls production of diglyceride.
PLPP2 controls transport of the chemical FAD [PMID 14977409, 17466261].